Left side:
- a ganglioside GT1b (d18:1(4E)) [α-Neu5Ac-(2→3)-β-Gal-(1→3)-β-GalNAc-(1→4)-[α-Neu5Ac-(2→8)-α-Neu5Ac-(2→3)]-β-Gal-(1→4)-β-Glc-(1↔1')-Cer(3−)]: CHEBI:78452; formula C78H127N5O47R, charge -3; SMILES *C(=O)N[C@@H](CO[C@@H]1O[C@H](CO)[C@@H](O[C@@H]2O[C@H](CO)[C@H](O[C@@H]3O[C@H](CO)[C@H](O)[C@H](O[C@@H]4O[C@H](CO)[C@H](O)[C@H](O[C@]5(C(=O)[O-])C[C@H](O)[C@@H](NC(C)=O)[C@H]([C@H](O)[C@H](O)CO)O5)[C@H]4O)[C@H]3NC(C)=O)[C@H](O[C@]3(C(=O)[O-])C[C@H](O)[C@@H](NC(C)=O)[C@H]([C@H](O)[C@@H](CO)O[C@]4(C(=O)[O-])C[C@H](O)[C@@H](NC(C)=O)[C@H]([C@H](O)[C@H](O)CO)O4)O3)[C@H]2O)[C@H](O)[C@H]1O)[C@H](O)/C=C/CCCCCCCCCCCCC
- CMP-N-acetyl-beta-neuraminate [CMP-N-acetyl-β-neuraminate(2−)]: CHEBI:57812; formula C20H29N4O16P, charge -2; SMILES CC(=O)N[C@H]1[C@H]([C@H](O)[C@H](O)CO)O[C@](OP(=O)([O-])OC[C@H]2O[C@@H](n3ccc(N)nc3=O)[C@H](O)[C@@H]2O)(C(=O)[O-])C[C@@H]1O
Right side:
- a ganglioside GQ1b (d18:1(4E)) [α-Neu5Ac-(2→8)-α-Neu5Ac-(2→3)-β-Gal-(1→3)-β-GalNAc-(1→4)-[α-Neu5Ac-(2→8)-α-Neu5Ac-(2→3)]-β-Gal-(1→4)-β-Glc-(1↔1')-Cer(d18:1)(4−)]: CHEBI:78455; formula C89H143N6O55R, charge -4; SMILES *C(=O)N[C@@H](CO[C@@H]1O[C@H](CO)[C@@H](O[C@@H]2O[C@H](CO)[C@H](O[C@@H]3O[C@H](CO)[C@H](O)[C@H](O[C@@H]4O[C@H](CO)[C@H](O)[C@H](O[C@]5(C(=O)[O-])C[C@H](O)[C@@H](NC(C)=O)[C@H]([C@H](O)[C@@H](CO)O[C@]6(C(=O)[O-])C[C@H](O)[C@@H](NC(C)=O)[C@H]([C@H](O)[C@H](O)CO)O6)O5)[C@H]4O)[C@H]3NC(C)=O)[C@H](O[C@]3(C(=O)[O-])C[C@H](O)[C@@H](NC(C)=O)[C@H]([C@H](O)[C@@H](CO)O[C@]4(C(=O)[O-])C[C@H](O)[C@@H](NC(C)=O)[C@H]([C@H](O)[C@H](O)CO)O4)O3)[C@H]2O)[C@H](O)[C@H]1O)[C@H](O)/C=C/CCCCCCCCCCCCC
- CMP [cytidine 5'-monophosphate(2−)]: CHEBI:60377; formula C9H12N3O8P, charge -2; SMILES Nc1ccn([C@@H]2O[C@H](COP(=O)([O-])[O-])[C@@H](O)[C@H]2O)c(=O)n1
- H(+) [hydron]: CHEBI:15378; formula H, charge 1; SMILES [H+]
Reaction SMILES (left to right): *C(=O)N[C@@H](CO[C@@H]1O[C@H](CO)[C@@H](O[C@@H]2O[C@H](CO)[C@H](O[C@@H]3O[C@H](CO)[C@H](O)[C@H](O[C@@H]4O[C@H](CO)[C@H](O)[C@H](O[C@]5(C(=O)[O-])C[C@H](O)[C@@H](NC(C)=O)[C@]([H])([C@H](O)[C@H](O)CO)O5)[C@H]4O)[C@H]3NC(C)=O)[C@H](O[C@]3(C(=O)[O-])C[C@H](O)[C@@H](NC(C)=O)[C@]([H])([C@H](O)[C@@H](CO)O[C@]4(C(=O)[O-])C[C@H](O)[C@@H](NC(C)=O)[C@]([H])([C@H](O)[C@H](O)CO)O4)O3)[C@H]2O)[C@H](O)[C@H]1O)[C@H](O)/C=C/CCCCCCCCCCCCC.[H][C@@]1([C@H](O)[C@H](O)CO)O[C@](OP(=O)([O-])OC[C@H]2O[C@@H](N3C=CC(N)=NC3=O)[C@H](O)[C@@H]2O)(C(=O)[O-])C[C@H](O)[C@H]1NC(C)=O>>*C(=O)N[C@@H](CO[C@@H]1O[C@H](CO)[C@@H](O[C@@H]2O[C@H](CO)[C@H](O[C@@H]3O[C@H](CO)[C@H](O)[C@H](O[C@@H]4O[C@H](CO)[C@H](O)[C@H](O[C@]5(C(=O)[O-])C[C@H](O)[C@@H](NC(C)=O)[C@]([H])([C@H](O)[C@@H](CO)O[C@]6(C(=O)[O-])C[C@H](O)[C@@H](NC(C)=O)[C@]([H])([C@H](O)[C@H](O)CO)O6)O5)[C@H]4O)[C@H]3NC(C)=O)[C@H](O[C@]3(C(=O)[O-])C[C@H](O)[C@@H](NC(C)=O)[C@]([H])([C@H](O)[C@@H](CO)O[C@]4(C(=O)[O-])C[C@H](O)[C@@H](NC(C)=O)[C@]([H])([C@H](O)[C@H](O)CO)O4)O3)[C@H]2O)[C@H](O)[C@H]1O)[C@H](O)/C=C/CCCCCCCCCCCCC.NC1=NC(=O)N([C@@H]2O[C@H](COP(=O)([O-])[O-])[C@@H](O)[C@H]2O)C=C1.[H+]
Status: approved, chemically balanced.

Enzymes curated in Swiss-Prot (12 proteins, 7 organisms):
- Homo sapiens (Human): ST8SIA5, Alpha-2,8-sialyltransferase 8E (O15466; physiological direction left-to-right; experimental; PMID:9199191); ST8SIA6, Alpha-2,8-sialyltransferase 8F (P61647; by similarity); ST8SIA1, Alpha-N-acetylneuraminide alpha-2,8-sialyltransferase (Q92185; physiological direction left-to-right; experimental; PMID:8706663)
- Mus musculus (Mouse): St8sia5, Alpha-2,8-sialyltransferase 8E (P70126; physiological direction left-to-right; experimental; PMID:8910600); St8sia1, Alpha-N-acetylneuraminide alpha-2,8-sialyltransferase (Q64687; physiological direction left-to-right; experimental; PMID:8910600); St8sia6, Alpha-2,8-sialyltransferase 8F (Q8K4T1; experimental; PMID:11980897)
- Rattus norvegicus (Rat): St8sia5, Alpha-2,8-sialyltransferase 8E (Q6ZXC8; physiological direction left-to-right; experimental; PMID:1606358)
- Bos taurus (Bovine): ST8SIA1, Alpha-N-acetylneuraminide alpha-2,8-sialyltransferase (Q6ZXD2; physiological direction left-to-right; by similarity)
- Pan troglodytes (Chimpanzee): ST8SIA1, Alpha-N-acetylneuraminide alpha-2,8-sialyltransferase (P61642; physiological direction left-to-right; by similarity); ST8SIA6, Alpha-2,8-sialyltransferase 8F (P61648; by similarity)
- Xenopus laevis (African clawed frog): st8sia1, Alpha-N-acetylneuraminide alpha-2,8-sialyltransferase (Q6ZXA0; physiological direction left-to-right; by similarity)
- Xenopus tropicalis (Western clawed frog) (Silurana tropicalis): st8sia1, Alpha-N-acetylneuraminide alpha-2,8-sialyltransferase (Q6DNG6; physiological direction left-to-right; by similarity)

Literature: PMID:8706663, PMID:8910600, PMID:9199191

These participants make up RHEA:41772: a ganglioside GT1b (d18:1(4E)) + CMP-N-acetyl-beta-neuraminate = a ganglioside GQ1b (d18:1(4E)) + CMP + H(+)
Gene Ontology function: GO:0003828 alpha-N-acetylneuraminate alpha-2,8-sialyltransferase activity
Cross-references: MetaCyc RXN-18281
Specific form of: a ganglioside GT1b + CMP-N-acetyl-beta-neuraminate = a ganglioside GQ1b + CMP + H(+) (RHEA:48932)
